# Erk (Mitogen-activated protein kinase 15, MAPK15, UniProt Q8TD08)

Organism: Homo sapiens
EC: 2.7.11.24

## Function
In vitro, phosphorylates MBP